TRUB1: innate immunity interactions
Curated in InnateDB. Organism: Homo sapiens.

APP physically associates with TRUB1 (physical association). protein array, PMID 21832049